# PAR4-BACE1 complex

Organism: Homo sapiens

## Subunits
Beta-secretase 1 (BACE1, UniProt P56817), EC 3.4.23.46. Responsible for the proteolytic processing of the amyloid precursor protein (APP). Cleaves at the N-terminus of the A-beta peptide sequence, between residues 671 and 672 of APP, leads to the generation and extracellular release of beta-cleaved soluble APP, and a corresponding cell-associated C-terminal fragment which is later released by gamma-secretase.
PRKC apoptosis WT1 regulator protein (PAWR, UniProt Q96IZ0). Pro-apoptopic protein capable of selectively inducing apoptosis in cancer cells, sensitizing the cells to diverse apoptotic stimuli and causing regression of tumors in animal models. Induces apoptosis in certain cancer cells by activation of the Fas prodeath pathway and coparallel inhibition of NF-kappa-B transcriptional activity. Inhibits the transcriptional activation and augments the transcriptional repression mediated by WT1. Down-regulates the anti-apoptotic protein BCL2 via its interaction with WT1. Seems also to be a transcriptional repressor by itself. May be directly involved in regulating the amyloid precursor protein (APP) cleavage activity of BACE1.